Organism: Homo sapiens
Source: CORUM
Cell line: epithelium
Purification: anti tag coimmunoprecipitation
Reference: PMID 16678097

Subunits (3):
- ARHGAP17 (Rho GTPase activating protein 17): Rho GTPase-activating protein 17
- PARD3 (par-3 family cell polarity regulator): Partitioning defective 3 homolog
- PRKCI (protein kinase C iota): Protein kinase C iota type

Complex: RICH1-PAR3-aPKC polarity complex
Immunoblotting revealed aPKC and the 100 kDa isoform of Par-3, but not Par-6, in Rich1 immunoprecipitates. Par-3 and aPKC likely associate with Rich1 at lower levels than Pals1 and Patj since they were not identified by MS (see complex 846).
Functions: GTPase activator activity; cell-cell junction assembly; protein localization; cell junction; positive regulation of GTPase activity; anisotropic cell growth
